N-butanoylsphingosine
Homo sapiens, Comparative Toxicogenomics Database, MeSH C000596772

Interactions in context:
- N-butanoylsphingosine inhibits the reaction [nilotinib results in decreased expression of KCNH2 protein modified form] (PMID 35680041)
- N-butanoylsphingosine inhibits the reaction [vandetanib results in decreased expression of KCNH2 protein modified form] (PMID 35680041)

Effects on cell and tissue processes:
- N-butanoylsphingosine inhibits the reaction [nilotinib affects regulation of heart contraction], in Induced Pluripotent Stem Cells, Myocytes, Cardiac, Cells, Cultured (PMID 35680041)
- N-butanoylsphingosine inhibits the reaction [vandetanib affects regulation of heart contraction], in Induced Pluripotent Stem Cells, Myocytes, Cardiac, Cells, Cultured (PMID 35680041)
